Relations of Homo sapiens PLCG1 in Comparative Toxicogenomics Database, through Pathway Commons
Pathway Commons computed the links between genes from records about chemicals. Many just mean that two genes share a chemical or a treatment in the cited papers.

PLCG1 controls production of inositol phosphate [PMID 27542411].
PLCG1 has its expression controlled by FGF2 [PMID 37664457].
PLCG1 has its state changed by BCL2 [PMID 11577002, 16215670]; CXCL8 [PMID 25435355, 28238931]; HRH1 [PMID 32061592]; HSPA1A [PMID 25435355, 31730894]; PDGFB [PMID 1374684, 1381348, 1656221, 2466336, 2472219, 2833705 and 145 more].
PLCG1 is affected by 2,2',4,4'-Tetrabromodiphenyl ether [PMID 31675489]; 2,4,6-tribromophenol [PMID 31675489]; 3,3',5,5'-tetrabromobisphenol A [PMID 31675489]; Anemoside B4 [PMID 36084722]; Arsenic [PMID 25304211]; Copper [PMID 30911355]; FR900359 [PMID 37730182]; N(alpha)-methyl-L-tryptophan [PMID 31054353]; N-acetylsphingosine [PMID 16215670]; N-methylnicotinate [PMID 34774977]; Resveratrol [PMID 11577002, 12569576]; U-73122 [PMID 34774977]; aflatoxin B1 [PMID 27153756]; asbestos [PMID 22398240]; auramine O [PMID 28722353]; benzo[a]pyrene [PMID 25435355, 26314263]; bisphenol A [PMID 12233820, 29275510, 31675489]; cadmium dichloride [PMID 12160620]; caffeine [PMID 35688186]; cannabidiol [PMID 34122009]; carbamazepine [PMID 24752500]; chelator [PMID 30911355]; chrysin [PMID 16215670]; cisplatin [PMID 27594783]; cobalt dichloride [PMID 26314263].
PLCG1 is affected by diclofenac [PMID 24752500]; dicrotophos [PMID 28302478]; dioxygen [PMID 17914565]; ethanol [PMID 18182400]; ethyl methanesulfonate [PMID 23649840]; formaldehyde [PMID 23649840]; hydralazine [PMID 17183730]; hydrogen peroxide [PMID 21179406]; iodixanol [PMID 34774977]; ivermectin [PMID 32959892]; methyl methanesulfonate [PMID 23649840]; methylmercury(1+) [PMID 26314263]; ochratoxin A [PMID 26314263]; ouabain [PMID 28795476]; paracetamol [PMID 22230336]; phenylarsine oxide [PMID 9546377]; platycodin D [PMID 25250884]; procaine [PMID 32061592]; quercetin [PMID 31672514]; quinacrine [PMID 35724837]; sodium arsenite [PMID 12760830, 18182400]; thimerosal [PMID 16649253]; triadimefon [PMID 26238599]; tributylstannane [PMID 26314263]; urethane [PMID 28818685].
PLCG1 is affected by valproic acid [PMID 17183730, 25979313, 29154799].
PLCG1 is in a complex with RAC2.